glutamate degradation in Arabidopsis thaliana
Subsystem of OptFlux repository model Arabidopsis_core_model, a genome-scale metabolic model of Arabidopsis thaliana. It holds 5 reactions and 12 genes.

1. Glu decarboxylase (GluDC_c), EC 4.1.1.15
   H+, proton + Glutamate -> CO2, carbon dioxide + GABA, 4-Aminobutyrate  (cytosol)
   Genes: 6*(GAD or GAD2 or GAD3 or GAD4 or GAD5)

2. GABA transaminase (GABATA1_m), EC 2.6.1.19
   Pyruvate + GABA, 4-Aminobutyrate <-> Alanine + Succinate semialdehyde  (mitochondrion)
   Genes: 2*(POP2)

3. SCA-SeA dehydrogenase (SCASeADH_m), EC 1.2.1.24
   NAD+ + H2O, water + Succinate semialdehyde -> 2 H+, proton + NADH + Succinate  (mitochondrion)
   Genes: 4*(ALDH5F1)

4. Glu dehydrogenase (GluDH2NAD_m), EC 1.4.1.2
   NAD+ + H2O, water + Glutamate -> H+, proton + NADH + alpha-Ketoglutarate, 2-Oxoglutarate + Ammonia  (mitochondrion)
   Genes: 6*(GDH1 or GDH2)

5. GABA transaminase (GABATA2_m), EC 2.6.1.19
   alpha-Ketoglutarate, 2-Oxoglutarate + GABA, 4-Aminobutyrate -> Glutamate + Succinate semialdehyde  (mitochondrion)
   Genes: 2*(POP2)

Genes: 6*, GDH1, GDH2, GAD, GAD2, GAD3, GAD4, GAD5, 2*, POP2, 4*, ALDH5F1